Carnitine metabolism in Streptomyces coelicolor (strain ATCC BAA-471 / A3(2) / M145)

Class: Amine and polyamine metabolism

Member: L-carnitine dehydrogenase, gene SCO6297, UniProt Q93RX5, EC 1.1.1.108
  carnitine + NAD(+) = 3-dehydrocarnitine + NADH + H(+) [RHEA:19265]
  Location: Cytoplasm
  Evidence for the pathway: by sequence model
